Organism: Chlorobaculum parvum (strain DSM 263 / NCIMB 8327) (Chlorobium vibrioforme subsp. thiosulfatophilum)

Sub-pathway: lipid IV(A) from (3R)-3-hydroxytetradecanoyl-[acyl-carrier-protein] and UDP-N-acetyl-alpha-D-glucosamine
Step 1 of 6: Acyl-[acyl-carrier-protein]--UDP-N-acetylglucosamine O-acyltransferase, gene lpxA (Cpar_0231), UniProt B3QR04, EC 2.3.1.129
  a (3R)-hydroxyacyl-[ACP] + UDP-N-acetyl-alpha-D-glucosamine = a UDP-3-O-[(3R)-3-hydroxyacyl]-N-acetyl-alpha-D-glucosamine + holo-[ACP] [RHEA:67812]
  Location: Cytoplasm
  Evidence for the pathway: by sequence model
Step 6 of 6: Tetraacyldisaccharide 4'-kinase, gene lpxK (Cpar_0513), UniProt B3QLP5, EC 2.7.1.130
  a lipid A disaccharide + ATP = a lipid IVA + ADP + H(+) [RHEA:67840]
  Evidence for the pathway: by sequence model

Pathway: lipid IV(A) biosynthesis (glycolipid biosynthesis) in Chlorobaculum parvum (strain DSM 263 / NCIMB 8327) (Chlorobium vibrioforme subsp. thiosulfatophilum).
